Type: protein
Organism: Homo sapiens

Curated causal relations that act on it:
FLT3 (Receptor-type tyrosine-protein kinase FLT3) up-regulates the activity of [this protein] (indirect).
  Evidence (PMID 23246379; Mus musculus, BA/F3 cell): Grb10 transduces signal from FLT3 by direct interaction with p85 and Ba/F3-FLT3-ITD cells expressing Grb10 exhibits higher STAT5 activation. These results suggest that Grb10 binds to both normal and oncogenic FLT3 and induces PI3K-Akt and STAT5 signaling pathways resulting in an enhanced proliferation, survival and colony formation of hematopoietic cells.

BCAR1 (Breast cancer anti-estrogen resistance protein 1) up-regulates the activity of [this protein] by binding.
  Evidence (PMID 27447856; Homo sapiens, HT-29 cell): One such SH2-domain containing protein is the p85 subunit of PI3K, as its docking with tyrosine-phosphorylated p130cas activates the p110alpha subunit  tyrosine-165 and tyrosine-128 on p130cas both are phosphorylated to a greater extent in parental versus paxillin Y88F mutan

CD19 (B-lymphocyte antigen CD19) up-regulates the activity of [this protein] by binding.
  Evidence (PMID 10201980; Mus musculus): Phosphorylation of CD19 Y484 and Y515, and linked activation of phosphatidylinositol 3-kinase, are required for B cell antigen receptor-mediated activation of Bruton's tyrosine kinase.
  Evidence (PMID 25673924; Mus musculus): CD19 has an extracellular region containing two C2-type Ig-like domains and a cytoplasmic region of ~240 amino acids with 9 conserved tyrosine residues24. Lyn, a Src-family protein tyrosine kinase member, is the dominant kinase that phosphorylates CD19 upon stimulation. Once tyrosyl-phosphorylated, CD19 serves as a membrane-bound adaptor protein for Src homology 2-containing signaling molecules such as Lyn, Vav, and phosphatidylinositol 3-kinase, which further mediate downstream activation cascades.

EGFR (Epidermal growth factor receptor) up-regulates [this protein] by binding.
  Evidence (PMID 26918608; Homo sapiens, MCF-7 cell, breast cancer cell): p85alpha promotes nucleolin transcription and subsequently enhances EGFR mRNA stability and EGF-induced malignant cellular transformation.
  Evidence (PMID 14967450; Homo sapiens): The egf-r coimmunoprecipitated with p85 alpha

ESR1 (Estrogen receptor) up-regulates [this protein] by binding.
  Evidence (PMID 16169518; Homo sapiens, breast cancer cell): Recently, it has been known that er activates phosphatidylinositol-3-oh kinase (pi3k) through binding with the p85 regulatory subunit of pi3k.

GNAS (Guanine nucleotide-binding protein G(s) subunit alpha isoforms short) up-regulates [this protein] by binding.
  Evidence (PMID 22179044; Homo sapiens, muscle, skeletal muscle, myotube): Notably, the fzd7 receptor complex was associated with g_?(s) and pi(3)k and these components were required for wnt7a to activate the akt/mtor growth pathway in myotubes. These data led us to hypothesize that g_?s Mediates the activation of pi3kinase following wnt7a binding to fzd7.

GRB10 (Growth factor receptor-bound protein 10) up-regulates the activity of [this protein] by binding.
  Evidence (PMID 23246379; Mus musculus, BA/F3 cell): Grb10 transduces signal from FLT3 by direct interaction with p85 and Ba/F3-FLT3-ITD cells expressing Grb10 exhibits higher STAT5 activation

ICOS (Inducible T-cell costimulator) up-regulates the activity of [this protein] by binding.
  Evidence (PMID 18641334; Homo sapiens): ICOS ligation in concert with TCR stimulation results in strong PI3K activation in T lymphocytes. The ICOS cytoplasmic tail contains an YMFM motif that binds the p85alpha subunit of class IA PI3K, similar to the YMNM motif of CD28, suggesting a redundant function of the two receptors in PI3K signaling.

IGF1R (Insulin-like growth factor 1 receptor) up-regulates [this protein] by binding.
  Evidence (PMID 18595745; Homo sapiens): Igf-1 activated both the pi3k and the extracellular signal-regulated kinase [?] (erk [?]) Pathways as evidenced by phosphorylation of either akt or erk1 [?]/2 (respectively)

IRS1 (Insulin receptor substrate 1) up-regulates the activity of [this protein] by binding.
  Evidence (PMID 21798082; Rattus norvegicus, skeletal muscle): Phosphorylated irs then acts as docking site to recruit and activate phosphatidylinositol-3-kinase (pi3k) which phosphorylates membrane phospholipids, generating phosphoinositide-3,4,5-triphosphate (pip3) from phosphoinositide-4,5-biphosphate (pip2).

KDR (Vascular endothelial growth factor receptor 2) up-regulates the activity of [this protein] by binding.
  Evidence (PMID 11278468; Homo sapiens, HUVEC cell)

KIT (Mast/stem cell growth factor receptor Kit) up-regulates the activity of [this protein] by binding.
  Evidence (PMID 7509796; Chlorocebus aethiops): Tyrosine residue 719 of the c-kit receptor is essential for binding of the P85 subunit of phosphatidylinositol (PI) 3-kinase and for c-kit-associated PI 3-kinase activity in COS-1 cells

LAT (Linker for activation of T-cells family member 1) up-regulates the activity of [this protein] by binding; regulator modified by phosphorylation:Tyr161;Tyr200.
  Evidence (PMID 11368773; Homo sapiens): By substituting these tyrosine residues in LAT with phenylalanine and by utilizing phosphorylated peptides derived from these sites, we mapped the tyrosine residues in LAT required for the direct interaction and activation of Vav, p85/p110alpha and phospholipase Cgamma1 (PLCgamma1). Our results indicate that Tyr(226) and Tyr(191) are required for Vav binding, whereas Tyr(171) and Tyr(132) are necessary for association and activation of phosphoinositide 3-kinase activity and PLCgamma1 respectively.

PIK3AP1 (Phosphoinositide 3-kinase adapter protein 1) up-regulates [this protein] by binding.
  Evidence (PMID 22187458; Homo sapiens, macrophage): Bcap is constitutively phosphorylated and associated with the p85 subunit of pi3k in macrophages. Tlr signaling causes the phosphorylation of the small amount of bcap that is associated with membranes in the resting state or the translocation of phosphorylated bcap from the cytoplasm to the membrane. This accumulation of tyrosine-phosphorylated bcap at the membrane with its associated pi3k would then allow for the catalysis of ptd ins p2 to ptd ins p3 and downstream pi3k-dependent signals. Bcap is an essential activator of the pi3k pathway downstream of tlr signaling

PTK2 (Focal adhesion kinase 1) up-regulates [this protein] by binding.
  Evidence (PMID 9416004; Homo sapiens): Pi3-kinase has also been shown to bind fak in a cell cell adhesion-dipendent manner at the major autophosphorylation site y397. This association could live to activation of pi3-kinase and its downstream effectors.

TEK (Angiopoietin-1 receptor) up-regulates the activity of [this protein] by binding.
  Evidence (PMID 14665640; Chlorocebus aethiops): Signal transduction pathways triggered by Tie2 have been extensively examined. Tyr-1101of Tie2 directly associates in a phosphotyrosine (pTyr)-dependent manner with the p85 regulatory subunit of phosphatidylinositol (PI) 3-kinase, which in turn activate PI 3-kinase, leading to cell motility and survival

TGFB1 (Transforming growth factor beta-1 proprotein) up-regulates the activity of [this protein] by binding.
  Evidence (PMID 19114990; Homo sapiens): While association of the TGF_RI receptor with p85 requires TGF-_ stimulation.

TGFBR1 (TGF-beta receptor type-1) up-regulates [this protein] by binding.
  Evidence (PMID 9435577; Homo sapiens, respiratory smooth muscle): These studies revealed that PI 3-kinase is associated in vivo with both TGF-_ receptor subtypes and that TGF-_1 stimulation enhances PI 3-kinase activity associated with type I TGF-_ receptor in hASM cells.

TGFBR2 (TGF-beta receptor type-2) up-regulates [this protein] by binding.
  Evidence (PMID 9435577; Homo sapiens, respiratory smooth muscle): These studies revealed that PI 3-kinase is associated in vivo with both TGF-_ receptor subtypes and that TGF-_1 stimulation enhances PI 3-kinase activity associated with type I TGF-_ receptor in hASM cells.

TGFBR2 (TGF-beta receptor type-2) up-regulates the activity of [this protein] by binding.
  Evidence (PMID 19114990; Homo sapiens): in immunoprecipitation esperiments, the TGF _ RII receptor was found to be constitutively associated with p85, the regulatory subunity of PI3K

PPM1A (Protein phosphatase 1A) up-regulates the activity of [this protein] by dephosphorylation at Ser608 (ENTEDQYsLVEDDED).
  Evidence (PMID 15016818; Mus musculus, NIH-3T3 cell): Protein phosphatase-2C alpha as a positive regulator of insulin sensitivity through direct activation of phosphatidylinositol 3-kinase in 3T3-L1 adipocytes PP2Cα dephosphorylates the p85 subunit of PI3K, and dephosphorylation of the p85 subunit of PI3K at Ser608 increases its activity

CSNK2A1 (Casein kinase II subunit alpha) up-regulates the activity of [this protein] by phosphorylation at Ser608 (ENTEDQYsLVEDDED).
  Evidence (PMID 14729945; in vitro): Protein kinase CK2 phosphorylates p85α on Ser608 when p85α is free but not when it is complexed with p110α.

INSR (Insulin receptor) up-regulates the activity of [this protein] by phosphorylation at Tyr607 (NENTEDQySLVEDDE), Tyr368 (STKMHGDyTLTLRKG), Tyr580 (LRKTRDQyLMWLTQK).
  Evidence (PMID 8385099; Chlorocebus aethiops): The alpha-type 85-kDa subunit of phosphatidylinositol 3-kinase is phosphorylated at tyrosines 368, 580, and 607 by the insulin receptor.

PIK3CA (Phosphatidylinositol 4,5-bisphosphate 3-kinase catalytic subunit alpha isoform) up-regulates the activity of [this protein] by phosphorylation at Ser608 (ENTEDQYsLVEDDED).
  Evidence (PMID 14729945; in vitro): We find that p110 alpha phosphorylates p85 alpha Ser608 in vivo with significant stoichiometry. However, p110 beta is far less efficient at phosphorylating p85 alpha Ser608, identifying a potential difference in the mechanisms by which these two isoforms are regulated. The p85 alpha Ser608 phosphorylation was increased by treatment with insulin, platelet-derived growth factor, and the phosphatase inhibitor okadaic acid. The functional effects of this phosphorylation are highlighted by mutation of Ser608, which results in reduced lipid kinase activity and reduced association of the p110 alpha catalytic subunit with p85 alpha.

PKA (protein family: PRKACA, PRKACG, PRKACB) up-regulates the activity of [this protein] by phosphorylation at Ser83 (YIGRKKIsPPTPKPR).
  Evidence (PMID 21743495; in vitro): in vitro kinase assays using purified protein kinase A (PKA) and either GST fused full length p85 (GST-p85) or GST fused p85 peptide spanning amino acids 50-109 (GST-p85Δ2) as substrate. Serine 83 phosphorylation on p85 is necessary for PI3K activation and membrane translocation in 14-3-3ζ overexpressing cells

PRKD1 (Serine/threonine-protein kinase D1) up-regulates the activity of [this protein] by phosphorylation at Ser154 (STLYRTQsSSNLAEL).
  Evidence (PMID 23129748; Homo sapiens, HL-60 cell): PKD1 phosphorylates p85α to enhance its interaction with PTEN, leading to polarized PTEN activity, thereby regulating neutrophil migration.

SIK2 (Serine/threonine-protein kinase SIK2) up-regulates the activity of [this protein] by phosphorylation at Ser154 (STLYRTQsSSNLAEL).
  Evidence (PMID 27478041; in vitro): The Regulatory Subunit of PI3K Is a Direct Catalytic Target of SIK2. These data confirm that p85α is a direct catalytic substrate of SIK2 and that SIK2 S154 phosphorylation significantly increases the activity of the PI3K/AKT pathway in ovarian cancer cells.

DAB2IP (Disabled homolog 2-interacting protein) down-regulates the activity of [this protein] by binding.
  Evidence (PMID 27858941; Homo sapiens): DAB2IP binds the p85 subunit of PI3K through its PR domain and prevents PI3K-p85 relocation from the cytoplasm to the membrane, a necessary step for PI3K activation and signaling to AKT. Notably, DAB2IP reinforces this inhibitory effect by directly binding AKT.2

LY294002 (chemical) down-regulates [this protein] by chemical inhibition.
  Evidence (PMID 10896679; Homo sapiens, myoblast, muscle, skeletal muscle): Here we show that inhibition of pi3-k activity by the pharmacological agent ly294002 affects early processes of myoblast differentiation including the transcriptional activation of myogenin.

PTPRJ (Receptor-type tyrosine-protein phosphatase eta) down-regulates [this protein] by dephosphorylation.
  Evidence (PMID 18348712; Homo sapiens): As reduction of pi3k activity by cd148 or shp-1 [32] is not large (2540%), it is likely that these ptps may function as modulators of the pi3k pathway rather than suppressors.

LCK (Tyrosine-protein kinase Lck) down-regulates the activity of [this protein] by phosphorylation at Tyr688 (FAEPYNLySSLKELV).
  Evidence (PMID 9461588; Chlorocebus aethiops, COS cell): the regulatory p85 subunit of phosphatidylinositol 3-kinase is phosphorylated on tyrosine residues. We report that this phosphorylation event is readily catalyzed by the Abl and Lck protein-tyrosine kinases in vitro, by Bcr-Abl or a catalytically activated Lck-Y505F in co-transfected COS cells. we have mapped a major phosphorylation site to Tyr-688 in the C-terminal SH2 domain of p85. Tyrosine phosphorylation of p85 in vitro or in vivo was not associated with detectable change in the enzymatic activity of the phosphatidylinositol 3-kinase heterodimer, but correlated with a strong reduction in the binding of some, but not all, phosphoproteins to the SH2 domains of p85.

CBLB (E3 ubiquitin-protein ligase CBL-B) destabilizes [this protein] by polyubiquitination.
  Evidence (PMID 11087752; Homo sapiens, T-lymphocyte): Cbl-b, a RING-type E3 ubiquitin ligase, targets phosphatidylinositol 3-kinase for ubiquitination in T cells.Here it is shown that Cbl-b interacts with and induces ubiquitin conjugation to the p85 regulatory subunit of phosphatidylinositol 3-kinase, an upstream regulator of Vav.

CBL (E3 ubiquitin-protein ligase CBL) down-regulates [this protein] by ubiquitination.
  Evidence (PMID 11526404; Homo sapiens, T-lymphocyte): Cbl-b, a ring-type e3 ubiquitin protein ligase, is implicated in setting the threshold of t lymphocyte activation. The p85 regulatory subunit of phosphatidylinositol 3 kinase (pi3k) was identified as a substrate for cbl-b. We have shown that cbl-b negatively regulated p85 in a proteolysis-independent manner.

Regulated entity: PIK3R1
Identifier: P27986
Protein name: Phosphatidylinositol 3-kinase regulatory subunit alpha